Reaction: 1-18:0-2-lysophosphatidylcholine (MNXM1091651) + (5Z,8Z,11Z,14Z,17Z)-eicosapentaenoate (MNXM727959) = Phosphatidylcholine(18:0/20:5(5Z,8Z,11Z,14Z,17Z)) (MNXM1093759) + H2O (WATER)
Not balanced or not checked.
Compounds:
- 1-18:0-2-lysophosphatidylcholine (MNXM1091651; biggM:1agpc180)
- (5Z,8Z,11Z,14Z,17Z)-eicosapentaenoate (MNXM727959; chebi:58562), C20H29O2, charge -1, SMILES CC/C=C\C/C=C\C/C=C\C/C=C\C/C=C\CCCC(=O)[O-]
- Phosphatidylcholine(18:0/20:5(5Z,8Z,11Z,14Z,17Z)) (MNXM1093759; biggM:pc180205n3)
- H2O (WATER; mnx:WATER), H2O, charge 0, SMILES [H]O[H]

The same reaction in each source database:
- BiGG: H+ + Timnodonic acid C20:5, n-3 + 1-18:0-2-lysophosphatidylcholine = H2O H2O + Phosphatidylcholine(18:0/20:5(5Z,8Z,11Z,14Z,17Z))

Names: Phospholipase A2 (18:0/20:5(5Z,8Z,11Z,14Z,17Z)) (phosphatidylcholine)

Source identifiers: BiGG PLA2PC_STC_EPA_c
MetaNetX MNXR160935
